References for The Lacticin 481 (Lacticin 481) Family (TC 1.C.21)
============================================================

Allison, G.E., C. Fremaux and T.R. Klaenhammer (1994). Expansion of bacteriocin activity and host range upon complementation of two peptides encoded within the lactacin F operon. J. Bacteriol. 176: 2235-2241.
Anjana, and S.K. Tiwari. (2022). Bacteriocin-Producing Probiotic Lactic Acid Bacteria in Controlling Dysbiosis of the Gut Microbiota. Front Cell Infect Microbiol 12: 851140.
Aso, Y., J. Nagao, H. Koga, K. Okuda, Y. Kanemasa, T. Sashihara, J. Nakayama, and K. Sonomoto. (2004). Heterologous expression and functional analysis of the gene cluster for the biosynthesis of and immunity to the lantibiotic, nukacin ISK-1. J Biosci Bioeng 98: 429-436.
Biswas, S. and I. Biswas. (2014). A conserved streptococcal membrane protein, LsrS, exhibits a receptor-like function for lantibiotics. J. Bacteriol. 196: 1578-1587.
Chikindas, M.L., J. Novák, A.J. Driessen, W.N. Konings, K.M. Schilling, and P.W. Caufield. (1995). Mutacin II, a bactericidal antibiotic from Streptococcus mutans. Antimicrob. Agents Chemother. 39: 2656-2660.
Diep, D.B., L.S. Håvarstein and I.F. Nes (1995). A bacteriocin-like peptide induces bacteriocin synthesis in Lactobacillus plantarum C11. Mol. Microbiol. 18: 631-639.
Klaenhammer, T.R. (1993). Genetics of bacteriocins produced by lactic acid bacteria. FEMS Microbiol. Rev. 12: 39-85.
Nes, I.F., D.B. Diep, L.S. Håvarstein, M.B. Brurberg, V. Eijsink and H. Holo (1996). Biosynthesis of bacteriocins in lactic acid bacteria. Antonie van Leeuwenhoek 70: 113-128.
Okuda, K., Y. Aso, J. Nakayama, and K. Sonomoto. (2008). Cooperative transport between NukFEG and NukH in immunity against the lantibiotic nukacin ISK-1 produced by Staphylococcus warneri ISK-1. J. Bacteriol. 190: 356-62.
Sahl, H.-G. and G. Bierbaum (1998). Lantibiotics: biosynthesis and biological activities of uniquely modified peptides from Gram-positive bacteria. Annu. Rev. Microbiol. 52: 41-79.
van Heel, A.J., A. de Jong, M. Montalbán-López, J. Kok, and O.P. Kuipers. (2013). BAGEL3: Automated identification of genes encoding bacteriocins and (non-)bactericidal posttranslationally modified peptides. Nucleic Acids Res 41: W448-453.
Venema, K., G. Venema and J. Kok (1995). Lactococcal bacteriocins: mode of action and immunity. Trends Microbiol. 3: 299-304.
Wescombe, P.A., M. Upton, P. Renault, R.E. Wirawan, D. Power, J.P. Burton, C.N. Chilcott, and J.R. Tagg. (2011). Salivaricin 9, a new lantibiotic produced by Streptococcus salivarius. Microbiology 157: 1290-1299.